Organism: not recorded

## Reactions catalysed
Nicotinic acid adenine dinucleotide + Water => Adenosine monophosphate + nicotinate β-D-ribonucleotide
NAD + Water => Adenosine monophosphate + Nicotinamide ribotide

Enzyme or complex: NAD+ diphosphatase (Zgc:112020, nudt12, UniProt Q567I5)